Pathway figure: Metabolic differentiation of the A, SS and FS types
Paper: Calibration and analysis of genome-based models for microbial ecology. Stilianos Louca, et al. eLife. 2015;4:e08208. PMC4608356, F6

Caption: (A) Predicted cell-specific net metabolite uptake rates in coculture. (B) Predicted cell-specific reaction rates in coculture, for acs (acetyl-CoA synthesis), ack (acetate synthesis), pta (acetyl phosphate synthesis), ppc (oxaloacetate synthesis from phosphoenolpyruvate), pdh (decarboxylation of pyruvate to acetyl-CoA) and pyk (pyruvate synthesis from phosphoenolpyruvate). Rates in (A) and (B) are averaged over all time points within the first 100 days of evolution, with reversed reactions or net metabolite export represented by negative rates. (C) and (D): Simplified model subset of E. coli acetate and glucose metabolism, showing pathway activations in type SS (C) and FS (D) relative to type A during exponential growth in monoculture. Non-bracketed numeric values are ratios of predicted fluxes in the evolved types over fluxes in type A. Bracketed values are ratios of mRNA harvested from monoculture experiments by , for comparison. A ratio of 0/0 indicates zero flux in both the evolved and ancestral type, a ratio of 1 corresponds to an unchanged flux or mRNA, a ratio of 0 corresponds to complete deactivation in the evolved type. Darker arrows indicate increased predicted fluxes in the evolved type. Flux predictions correspond to the time points of mRNA measurements, that is, 3.5 hr after dilution for SS and 4 hr after dilution for A and SS ().DOI: http://dx.doi.org/10.7554/eLife.08208.010
